Target: GRM2
Organism: Homo sapiens
Identifier: Q14416
Protein name: Metabotropic glutamate receptor 2

Regulation collected from pathway and interaction resources:
- GLS2+SLC17A6 complex acts on GRM2 [CellChatDB, CellPhoneDB; PMID 14612154, 24155668]
- GLS2+SLC17A7 complex acts on GRM2 [CellChatDB, CellPhoneDB; PMID 14612154, 24155668]
- GLS2+SLC17A8 complex acts on GRM2 [CellChatDB, CellPhoneDB; PMID 14612154, 24155668]
- GLS2+SLC1A1 complex acts on GRM2 [CellChatDB, CellPhoneDB; PMID 14612154, 24155668]
- GLS2+SLC1A2 complex acts on GRM2 [CellChatDB, CellPhoneDB; PMID 14612154, 24155668]
- GLS2+SLC1A3 complex acts on GRM2 [CellChatDB, CellPhoneDB; PMID 14612154, 24155668]
- GLS2+SLC1A6 complex acts on GRM2 [CellChatDB, CellPhoneDB; PMID 14612154, 24155668]
- GLS2+SLC1A7 complex acts on GRM2 [CellChatDB, CellPhoneDB; PMID 14612154, 24155668]
- GLS+SLC17A6 complex acts on GRM2 [CellChatDB, CellPhoneDB; PMID 14612154, 24155668]
- GLS+SLC17A7 complex acts on GRM2 [CellChatDB, CellPhoneDB; PMID 14612154, 24155668]
- GLS+SLC17A8 complex acts on GRM2 [CellChatDB, CellPhoneDB; PMID 14612154, 24155668]
- GLS+SLC1A1 complex acts on GRM2 [CellChatDB, CellPhoneDB; PMID 14612154, 24155668]
- GLS+SLC1A2 complex acts on GRM2 [CellChatDB, CellPhoneDB; PMID 14612154, 24155668]
- GLS+SLC1A3 complex acts on GRM2 [CellChatDB, CellPhoneDB; PMID 14612154, 24155668]
- GLS+SLC1A6 complex acts on GRM2 [CellChatDB, CellPhoneDB; PMID 14612154, 24155668]
- GLS+SLC1A7 complex acts on GRM2 [CellChatDB, CellPhoneDB; PMID 14612154, 24155668]
- GNA15 (Guanine nucleotide-binding protein subunit alpha-15) acts on GRM2 [Cellinker, HPRD; PMID 8863838]
- HDAC2 (Histone deacetylase 2) regulates transcription of GRM2 [TRRUST; PMID 22864611]
- 33032 acts on GRM2 [Guide2Pharma; PMID 10443583]
- Binding partners, no direction known: HTR2A [DIP, IntAct; PMID 18297054]

Intercellular roles and location: adhesion, cell adhesion, cell surface, extracellular, intracellular, plasma membrane, plasma membrane transmembrane, receptor, transmembrane